Organism: Rhizobium johnstonii (strain DSM 114642 / LMG 32736 / 3841) (Rhizobium leguminosarum bv. viciae)

Sub-pathway: L-arginine from L-ornithine and carbamoyl phosphate
Step 1 of 3: Ornithine carbamoyltransferase, gene argF (RL0550), UniProt Q1MLV9, EC 2.1.3.3
  carbamoyl phosphate + L-ornithine = L-citrulline + phosphate + H(+) [RHEA:19513]
  Location: Cytoplasm
  Function: Reversibly catalyzes the transfer of the carbamoyl group from carbamoyl phosphate (CP) to the N(epsilon) atom of ornithine (ORN) to produce L-citrulline.
  Evidence for the pathway: by sequence model
Step 2 of 3: Argininosuccinate synthase 1, gene argG1 (RL2987), UniProt Q1MEZ8, EC 6.3.4.5
  L-citrulline + L-aspartate + ATP = 2-(N(omega)-L-arginino)succinate + AMP + diphosphate + H(+) [RHEA:10932]
  Location: Cytoplasm
  Evidence for the pathway: by sequence model
Step 2 of 3: Argininosuccinate synthase 2, gene argG2 (RL4515), UniProt Q1MAN9, EC 6.3.4.5
  L-citrulline + L-aspartate + ATP = 2-(N(omega)-L-arginino)succinate + AMP + diphosphate + H(+) [RHEA:10932]
  Location: Cytoplasm
  Evidence for the pathway: by sequence model
Step 3 of 3: Argininosuccinate lyase, gene argH (RL4323), UniProt Q1MB73, EC 4.3.2.1
  2-(N(omega)-L-arginino)succinate = fumarate + L-arginine [RHEA:24020]
  Location: Cytoplasm
  Evidence for the pathway: by sequence model

Sub-pathway: N(2)-acetyl-L-ornithine from L-glutamate
Step 2 of 4: Acetylglutamate kinase, gene argB (RL0445), UniProt Q1MM66, EC 2.7.2.8
  N-acetyl-L-glutamate + ATP = N-acetyl-L-glutamyl 5-phosphate + ADP [RHEA:14629]
  Location: Cytoplasm
  Evidence for the pathway: by sequence model
Step 3 of 4: N-acetyl-gamma-glutamyl-phosphate reductase, gene argC (RL1668), UniProt Q1MIP7, EC 1.2.1.38
  N-acetyl-L-glutamate 5-semialdehyde + phosphate + NADP(+) = N-acetyl-L-glutamyl 5-phosphate + NADPH + H(+) [RHEA:21588]
  Location: Cytoplasm
  Evidence for the pathway: by sequence model

Pathway: L-arginine biosynthesis (amino-acid biosynthesis) in Rhizobium johnstonii (strain DSM 114642 / LMG 32736 / 3841) (Rhizobium leguminosarum bv. viciae).
